N-Formyl-4-amino-5-aminomethyl-2-methylpyrimidine
KEGG compound C19872
Also called: 2-Methyl-4-amino-5-(formylaminomethyl)pyrimidine; FAMP

## Properties
- Formula: C7H10N4O
- Exact mass: 166.0855
- Mol weight: 166.18

## Reactions
- N-Formyl-4-amino-5-aminomethyl-2-methylpyrimidine + H2O <=> 4-Amino-5-aminomethyl-2-methylpyrimidine + Formate (R11313, EC 3.5.1.-)
- Thiamine <=> N-Formyl-4-amino-5-aminomethyl-2-methylpyrimidine (R11314)

## Pathways
- Thiamine metabolism (map00730)
- Metabolic pathways (map01100)
- ABC transporters (map02010)

## Cross-references
- PubChem: 135626338
- ChEBI: 85895
- PDB-CCD: NFM[PDBj]
